Data on one enzyme class from the literature (BRENDA)
Reaction: 2-amino-5-formylamino-6-(5-phospho-D-ribosylamino)pyrimidin-4(3H)-one + H2O = 2,5-diamino-6-(5-phospho-D-ribosylamino)pyrimidin-4(3H)-one + formate
Natural substrates and products in Methanocaldococcus jannaschii: 2-amino-5-formylamino-6-(D-ribosylamino)pyrimidin-4(3H)-one 5'-phosphate + H2O -> 2,5-diamino-6-(D-ribosylamino)pyrimidin-4(3H)-one 5'-phosphate + formate (enzyme catalyzes the second step in archaeal riboflavin and 7,8-didemethyl-8-hydroxy-5-deazariboflavin biosynthesis. The archaeal pathway begins with an archaeal-specific GTP cyclohydrolase IIa (EC 3.5.4.29) that hydrolyzes the imidazole ring of GTP. The bacterial enzyme, EC 3.5.4.25 (GTP cyclohydrolase II) catalyzes both reactions) [Grochowski 2009]
Substrates and products in Methanocaldococcus jannaschii: 2-amino-5-formylamino-6-(D-ribosylamino)pyrimidin-4(3H)-one 5'-phosphate + H2O -> 2,5-diamino-6-(D-ribosylamino)pyrimidin-4(3H)-one 5'-phosphate + formate [Grochowski 2009]
Metals and ions in Methanocaldococcus jannaschii: Fe2+ (addition of more than 1 mM Fe2+ increases the rate of 2,5-diamino-6-ribosylamino-4(3H)-pyrimidinone 5'-phosphate production by more than 10fold, purified enzyme contains both 1.4 mol iron and 6.2 mol magnesium per mol of protomer, maximum activity of Chelex-treated enzyme with added Fe2+ is 30% that of the untreated enzyme indicating that the apoenzyme cannot be fully reconstituted with the addition of just one metal) [Grochowski 2009]; Mg2+ (enzyme contains both 1.4 mol Fe2+ and 6.2 mol Mg2+ per mol of protomer) [Grochowski 2009]; Mn2+ (addition of more than 1 mM Mn2+ increases the rate of 2,5-diamino-6-ribosylamino-4(3H)-pyrimidinone 5'-phosphate production by more than 10fold, maximum activity of Chelex-treated enzyme with added Mn2+ is 30% that of the untreated enzyme indicating that the apoenzyme cannot be fully reconstituted with the addition of just one metal) [Grochowski 2009]; Zn2+ (zinc is associated with the purified protein, 1.5 mol/protomer, despite the presence of zinc in the protein, addition of Zn(II) to the incubation mixture containing purified enzyme or apo-enzyme does not activate ArfB) [Grochowski 2009]
Activators (+) in Methanocaldococcus jannaschii: dithiothreitol (ArfB is not active in the absence of 2 mM dithiothreitol) [Grochowski 2009]
KM in Methanocaldococcus jannaschii: 1 mM for 2-amino-5-formylamino-6-(D-ribosylamino)pyrimidin-4(3H)-one 5'-phosphate (pH 7.2, 70°C, apparent Km-value is about 1 mM at a concentration of 2 mM Fe2+, type of curve is typically indicative of homomeric cooperativity and suggests that ArfB may exhibit positive cooperative substrate binding) [Grochowski 2009]
Specific activity in Methanocaldococcus jannaschii: 6 µmol/min/mg (Vmax at a concentration of 2 mM Fe2+, 5 mM MgCl2, 10 mM dithiothreitol and 25 mM TES, pH 7.2) [Grochowski 2009]
Subunits in Methanocaldococcus jannaschii: dimer (2 * 25000) [Grochowski 2009]
Molecular weight in Methanocaldococcus jannaschii: 25000 Da (2 * 25000) [Grochowski 2009]
pH optimum in Methanocaldococcus jannaschii: 7.2 (assay at) [Grochowski 2009]
pH range in Methanocaldococcus jannaschii: 6.5-8.5 (pH 6.5: about 80% of maximal activity, pH 8.5: about 40% of maximal activity) [Grochowski 2009]
Temperature optimum in Methanocaldococcus jannaschii: 70 °C (assay at) [Grochowski 2009]
Thermal stability in Methanocaldococcus jannaschii: 80 °C (stable at) [Grochowski 2009]
Cloning in Methanocaldococcus jannaschii: in Escherichia coli [Grochowski 2009]
Purification in Methanocaldococcus jannaschii: purified by anion-exchange chromatography [Grochowski 2009]

Enzyme: EC 3.5.1.102: 2-amino-5-formylamino-6-ribosylaminopyrimidin-4(3H)-one 5'-monophosphate deformylase.
Class: Hydrolases > Acting on carbon-nitrogen bonds, other than peptide bonds > In linear amides
Synonyms: 2-amino-5-formylamino-6-ribosylamino-4(3H)-pyrimidinone 5'-monophosphate deformylase, ArfB, MJ0116
BRENDA pathways: flavin biosynthesis
KEGG pathways: Riboflavin metabolism
MetaCyc pathways: flavin biosynthesis II (archaea)
Protein in Methanocaldococcus jannaschii: arfB (Q57580) [Grochowski 2009]
Names used in Methanocaldococcus jannaschii: 2-amino-5-formylamino-6-ribosylamino-4(3H)-pyrimidinone 5'-monophosphate deformylase [Grochowski 2009]; ArfB [Grochowski 2009]; MJ0116 [Grochowski 2009]

References:
[Grochowski 2009] Grochowski, L.L.; Xu, H.; White, R.H. An iron(II) dependent formamide hydrolase catalyzes the second step in the archaeal biosynthetic pathway to riboflavin and 7,8-didemethyl-8-hydroxy-5-deazariboflavin (2009), Biochemistry, 48, 4181-4188.